Organism: Homo sapiens
Source: DIANA-TarBase

Experimentally supported targets (129):
- ACYP2 (acylphosphatase 2)
- XPO7 (exportin 7)
- BCCIP (BRCA2 and CDKN1A interacting protein)
- ZBTB1 (zinc finger and BTB domain containing 1)
- ATXN1L (ataxin 1 like)
- NFYC (nuclear transcription factor Y subunit gamma)
- CLOCK (clock circadian regulator)
- SLAIN2 (SLAIN family member 2)
- SLC25A30 (solute carrier family 25 member 30)
- RNF19A (ring finger protein 19A, RBR E3 ubiquitin protein ligase)
- ZBTB18 (zinc finger and BTB domain containing 18)
- SLC16A7 (solute carrier family 16 member 7)
- PGRMC1 (progesterone receptor membrane component 1)
- SPRED1 (sprouty related EVH1 domain containing 1)
- BIRC3 (baculoviral IAP repeat containing 3)
- NOLC1 (nucleolar and coiled-body phosphoprotein 1)
- VASH2 (vasohibin 2)
- MAP1B (microtubule associated protein 1B)
- KLF3 (KLF transcription factor 3)
- PAQR8 (progestin and adipoQ receptor family member 8)
- RAP1A (RAP1A, member of RAS oncogene family)
- SH3GLB1 (SH3 domain containing GRB2 like, endophilin B1)
- C1GALT1 (core 1 synthase, glycoprotein-N-acetylgalactosamine 3-beta-galactosyltransferase 1)
- MOSPD2 (motile sperm domain containing 2)
- ARHGAP17 (Rho GTPase activating protein 17)
- TCEANC (transcription elongation factor A N-terminal and central domain containing)
- EPC1 (enhancer of polycomb 1)
- OCRL (OCRL inositol polyphosphate-5-phosphatase)
- DCK (deoxycytidine kinase)
- TTI1 (TELO2 interacting protein 1)
- GNPDA2 (glucosamine-6-phosphate deaminase 2)
- NIPBL (NIPBL cohesin loading factor)
- TNPO1 (transportin 1)
- OAS2 (2'-5'-oligoadenylate synthetase 2)
- TMEM245 (transmembrane protein 245)
- TULP4 (TUB like protein 4)
- BCL2 (BCL2 apoptosis regulator)
- YWHAZ (tyrosine 3-monooxygenase/tryptophan 5-monooxygenase activation protein zeta)
- PLSCR1 (phospholipid scramblase 1)
- LIN52 (lin-52 DREAM MuvB core complex component)
- PTAR1 (protein prenyltransferase alpha subunit repeat containing 1)
- RAD50 (RAD50 double strand break repair protein)
- MIDEAS (mitotic deacetylase associated SANT domain protein)
- NDUFAF1 (NADH:ubiquinone oxidoreductase complex assembly factor 1)
- ATP11C (ATPase phospholipid transporting 11C (ATP11C blood group))
- FAM114A1 (family with sequence similarity 114 member A1)
- GMIP (GEM interacting protein)
- MAML2 (mastermind like transcriptional coactivator 2)
- PA2G4 (proliferation-associated 2G4)
- KIF3A (kinesin family member 3A)
- IFI44L (interferon induced protein 44 like)
- MAP3K5 (mitogen-activated protein kinase kinase kinase 5)
- ITSN2 (intersectin 2)
- OAS3 (2'-5'-oligoadenylate synthetase 3)
- FASTKD2 (FASTK mitochondrial RNA regulator 2)
- QARS1 (glutaminyl-tRNA synthetase 1)
- VPS35 (VPS35 retromer complex component)
- OXNAD1 (oxidoreductase NAD binding domain containing 1)
- CLCC1 (chloride channel CLIC like 1)
- TWSG1 (twisted gastrulation BMP signaling modulator 1)
- FAM91A1 (family with sequence similarity 91 member A1)
- CTDSPL2 (CTD small phosphatase like 2)
- ZCCHC24 (zinc finger CCHC-type containing 24)
- C5orf24 (chromosome 5 open reading frame 24)
- LEPROTL1 (leptin receptor overlapping transcript like 1)
- FAM199X (family with sequence similarity 199, X-linked)
- NAB1 (NGFI-A binding protein 1)
- FKTN (fukutin)
- EMC2 (ER membrane protein complex subunit 2)
- YES1 (YES proto-oncogene 1, Src family tyrosine kinase)
- SMNDC1 (survival motor neuron domain containing 1)
- MMS22L (MMS22 like, DNA repair protein)
- FNDC3A (fibronectin type III domain containing 3A)
- DMXL1 (Dmx like 1)
- ATAD1 (ATPase family AAA domain containing 1)
- SOCS4 (suppressor of cytokine signaling 4)
- NUDT3 (nudix hydrolase 3)
- RICTOR (RPTOR independent companion of MTOR complex 2)
- HSPA4 (heat shock protein family A (Hsp70) member 4)
- ACSL4 (acyl-CoA synthetase long chain family member 4)
- ARL14EP (ARF like GTPase 14 effector protein)
- GSK3B (glycogen synthase kinase 3 beta)
- SLFN11 (schlafen family member 11)
- AVL9 (AVL9 cell migration associated)
- OSER1 (oxidative stress responsive serine rich 1)
- SUPT16H (SPT16 homolog, facilitates chromatin remodeling subunit)
- H2AZ1 (H2A.Z variant histone 1)
- EPSTI1 (epithelial stromal interaction 1)
- SRSF3 (serine and arginine rich splicing factor 3)
- VPS26A (VPS26 retromer complex component A)
- HAPSTR1 (HUWE1 associated protein modifying stress responses)
- CDK6 (cyclin dependent kinase 6)
- IRAK4 (interleukin 1 receptor associated kinase 4)
- AEBP2 (AE binding protein 2)
- ZBTB7A (zinc finger and BTB domain containing 7A)
- RAB30 (RAB30, member RAS oncogene family)
- CNOT7 (CCR4-NOT transcription complex subunit 7)
- TTC7A (tetratricopeptide repeat domain 7A)
- IFT80 (intraflagellar transport 80)
- RNF41 (ring finger protein 41)
- SLC1A5 (solute carrier family 1 member 5)
- CDKN1B (cyclin dependent kinase inhibitor 1B)
- SAR1B (secretion associated Ras related GTPase 1B)
- CLEC2B (C-type lectin domain family 2 member B)
- BARD1 (BRCA1 associated RING domain 1)
- NACC2 (NACC family member 2)
- SEC24A (SEC24 homolog A, COPII component)
- PALS1 (protein associated with LIN7 1, MAGUK p55 family member)
- ZBTB34 (zinc finger and BTB domain containing 34)
- SBDS (SBDS ribosome maturation factor)
- NUDT21 (nudix hydrolase 21)
- KNL1 (kinetochore scaffold 1)
- CUX1 (cut like homeobox 1)
- BBIP1 (BBSome interacting protein 1)
- ZBTB33 (zinc finger and BTB domain containing 33)
- KLF10 (KLF transcription factor 10)
- RPS6 (ribosomal protein S6)
- MACROH2A1 (macroH2A.1 histone)
- ARL5B (ARF like GTPase 5B)
- CEP97 (centrosomal protein 97)
- MCL1 (MCL1 apoptosis regulator, BCL2 family member)
- ARPP19 (cAMP regulated phosphoprotein 19)
- ERMP1 (endoplasmic reticulum metallopeptidase 1)
- LAMC1 (laminin subunit gamma 1)
- DPP4 (dipeptidyl peptidase 4)
- XRCC5 (X-ray repair cross complementing 5)
- FLVCR1 (FLVCR choline and heme transporter 1)
- IL6ST (interleukin 6 cytokine family signal transducer)
- MEF2A (myocyte enhancer factor 2A)

microRNA: hsa-miR-1303
